NPTX1: innate immunity interactions
Curated in InnateDB. Organism: Homo sapiens.

ZPBP2 interacts with NPTX1 (physical association). anti tag coimmunoprecipitation, epithelial cell, embryonic kidney cell line, PMID 26186194